Relations of Homo sapiens PPIG in Comparative Toxicogenomics Database, through Pathway Commons
Gene-to-gene relations here were derived automatically, often by joining two papers through a shared chemical. They need not mean that one gene acts on the other.

PPIG has its expression controlled by NOG [PMID 27188386].
PPIG has its state changed by OGA.
PPIG is affected by 4,4'-sulfonyldiphenol [PMID 31601247]; Arsenic Trioxide [PMID 20458559]; FR900359 [PMID 37730182]; N(6)-dimethylallyladenine [PMID 16129123]; Selenium [PMID 19244175]; Vitamin E [PMID 19244175]; acetylsalicylic acid [PMID 15928584]; aristolochic acid A [PMID 33212167]; asbestos [PMID 17297452]; benzo[a]pyrene [PMID 27901495]; benzo[a]pyrene diol epoxide I [PMID 20382639]; cadmium dichloride [PMID 25596134]; caffeine [PMID 35688186]; chloroacetaldehyde [PMID 25596134]; cidofovir anhydrous [PMID 25596134]; cisplatin [PMID 25596134]; clodronic acid [PMID 25596134]; coumarin [PMID 35688186]; cyclosporin A [PMID 25562108]; dicrotophos [PMID 28302478]; dioxygen [PMID 25596134]; dorsomorphin [PMID 27188386]; doxorubicin [PMID 29803840]; enzyme inhibitor [PMID 23301498]; formaldehyde [PMID 23649840].
PPIG is affected by ifosfamide [PMID 25596134]; ivermectin [PMID 32959892]; paracetamol [PMID 29067470, 33387578]; perfluorooctane-1-sulfonic acid [PMID 27153767]; phenylmercury acetate [PMID 26272509, 27188386]; ribonucleotide; sunitinib [PMID 31533062]; testosterone enanthate [PMID 17440010]; valproic acid [PMID 23179753, 25192806, 27188386, 28001369].